MNXR204771: reaction in the MetaNetX namespace

Reaction: NADH + acetyl-CoA + FADH2 + cis,cis-palmito-7,10-dienoyl-CoA + 3 H(+) = FAD + linoleoyl-CoA + CoA + NAD(+) + H2O
Mass and charge balanced.
Compounds:
- NADH (MNXM10; chebi:57945), C21H27N7O14P2, charge -2, SMILES NC(=O)C1=CN([C@@H]2O[C@H](COP(=O)([O-])OP(=O)([O-])OC[C@H]3O[C@@H](N4C=NC5=C4N=CN=C5N)[C@H](O)[C@@H]3O)[C@@H](O)[C@H]2O)C=CC1
- acetyl-CoA (MNXM1104266; chebi:57288), C23H34N7O17P3S, charge -4, SMILES CC(=O)SCCNC(=O)CCNC(=O)[C@H](O)C(C)(C)COP(=O)([O-])OP(=O)([O-])OC[C@H]1O[C@@H](N2C=NC3=C2N=CN=C3N)[C@H](O)[C@@H]1OP(=O)([O-])[O-]
- FADH2 (MNXM1105762; chebi:58307), C27H33N9O15P2, charge -2, SMILES CC1=CC2=C(C=C1C)N(C[C@H](O)[C@H](O)[C@H](O)COP(=O)([O-])OP(=O)([O-])OC[C@H]1O[C@@H](N3C=NC4=C3N=CN=C4N)[C@H](O)[C@@H]1O)C1=C(N2)C(=O)NC(=O)N1
- cis,cis-palmito-7,10-dienoyl-CoA (MNXM1560304; vmhM:CE0849), C37H58N7O17P3S, charge -4, SMILES CCCCC/C=C/C/C=C/CCCCCC(=O)SCCN=C([O-])CCN=C([O-])[C@@H](O)C(C)(C)COP(=O)(O)OP(=O)(O)OC[C@@H]1O[C@H](N2C=NC3=C(N)N=CN=C32)[C@@H](O)[C@H]1OP(=O)([O-])[O-]
- H(+) (MNXM1; mnx:PROTON), H, charge 1, SMILES [H+]
- FAD (MNXM1364149; chebi:57692), C27H33N9O15P2, charge 0, SMILES CC1=CC2=C(C=C1C)N(C[C@H](O)[C@H](O)[C@H](O)COP(=O)(O)OP(=O)(O)OC[C@H]1O[C@@H](N3C=NC4=C3N=CN=C4N)[C@H](O)[C@@H]1O)C1=NC(=O)NC(=O)C1=N2
- linoleoyl-CoA (named as in the source reaction)
- CoA (MNXM727276; chebi:57287), C21H32N7O16P3S, charge -4, SMILES CC(C)(COP(=O)([O-])OP(=O)([O-])OC[C@H]1O[C@@H](N2C=NC3=C2N=CN=C3N)[C@H](O)[C@@H]1OP(=O)([O-])[O-])[C@@H](O)C(=O)NCCC(=O)NCCS
- NAD(+) (MNXM8; chebi:57540), C21H26N7O14P2, charge -1, SMILES NC(=O)C1=CC=C[N+]([C@@H]2O[C@H](COP(=O)([O-])OP(=O)([O-])OC[C@H]3O[C@@H](N4C=NC5=C4N=CN=C5N)[C@H](O)[C@@H]3O)[C@@H](O)[C@H]2O)=C1
- H2O (WATER; mnx:WATER), H2O, charge 0, SMILES [H]O[H]

The same reaction in each source database:
- VMH FAOXC182C162m: Water + Nicotinamide adenine dinucleotide + Coenzyme A + Flavin adenine dinucleotide oxidized + linoleic coenzyme A => h + Nicotinamide adenine dinucleotide - reduced + Acetyl-CoA + Flavin adenine dinucleotide reduced + 7,10-hexadecadienoylcoa
